Organism: Homo sapiens

Regulation collected from pathway and interaction resources:
DOK7 (Protein Dok-7) activates [this gene product] [HPRD, SIGNOR, SignaLink3; PMID 16794080, 16917026, 23467009, 18988627, 23331499]
AGRN (Agrin) activates [this gene product] [CellTalkDB, Fantom5, HINT, HPMR, Ramilowski2015, Reactome, SignaLink3, connectomeDB2020, iTALK; PMID 8653787, 37252960, 18848351, 23331499]
CSNK2A1 (Casein kinase II subunit alpha) activates [this gene product] [SignaLink3; PMID 16818610, 23331499]
LRP4 (Low-density lipoprotein receptor-related protein 4) activates [this gene product] [HINT, SIGNOR; PMID 37252960, 23458718]
WNT11 (Protein Wnt-11) activates [this gene product] [CellTalkDB, SIGNOR; PMID 22309736, 23151663]
COLQ (Acetylcholinesterase collagenic tail peptide) acts on [this gene product] [CellTalkDB, Cellinker, Fantom5, HPRD, Ramilowski2015, connectomeDB2020, iTALK; PMID 15159418]
IL6 (Interleukin-6) acts on [this gene product] [Cellinker, Wojtowicz2020; PMID 32822567]
[this gene product] ([this gene product]) activates [this gene product] [SIGNOR; PMID 23458718]
PDZRN3 (E3 ubiquitin-protein ligase PDZRN3) inhibits [this gene product] [SIGNOR; PMID 17576800]
SRC (Proto-oncogene tyrosine-protein kinase Src) activates [this gene product] [CA1, Cui2007, Wang; PMID 11356869]
WNT9A (Protein Wnt-9a) activates [this gene product] [SIGNOR; PMID 22309736]
Signalling regulators without a cited paper, each activates [this gene product]: CDC42, RAC1 [Wang]
AR (Androgen receptor) regulates transcription of [this gene product] [HTRIdb; PMID 20610535]
CREB1 (Cyclic AMP-responsive element-binding protein 1) represses transcription of [this gene product] [ExTRI, NTNU.Curated; PMID 15964791]
Binding partners, no direction known: DVL1 [SPIKE, Wang; PMID 12165471]

Intercellular roles and location: adhesion, cell adhesion, cell surface, extracellular, matrix adhesion, plasma membrane, plasma membrane transmembrane, receptor, transmembrane
SignaLink pathways: Receptor tyrosine kinase

Target: MUSK
Identifier: O15146
Protein name: Muscle, skeletal receptor tyrosine-protein kinase